gassericin T biosynthetic gene cluster from Lactobacillus gasseri (MIBiG BGC0000619)

Organism: Lactobacillus gasseri (NCBI taxon 1596)
Biosynthetic class: ribosomal, RiPP
Locus: AB710328.1
Annotation: completeness unknown, quality questionable.

Compounds
gassericin T

Genes, in cluster order
gatP (BAM09399.1; 50 aa, + strand): putative pheromone peptide
gatK (BAM09400.1; 435 aa, + strand): putative histidine kinase
gatR (BAM09401.1; 265 aa, + strand): putative response regulator
gatT (BAM09402.1; 719 aa, + strand): putative ABC-transporter. predicted role: biosynthetic; domains Peptidase_C39, TIGR01193
gatC (BAM09403.1; 197 aa, + strand): putative accessory protein
gatZ (BAM09404.1; 33 aa, + strand): hypothetical protein
gatA (BAM09405.1; 75 aa, + strand): bacteriocin. predicted role: biosynthetic; domains Bacteriocin_IIc
gatX (BAM09406.1; 65 aa, + strand): bacteriocin. predicted role: biosynthetic; domains Bacteriocin_IIc
gatI (BAM09407.1; 112 aa, + strand): putative immunity protein

References: PMID 11129595